EC 3.4.24.54: mucrolysin (BRENDA)
Reaction: Cleavage of Ser9-/-His, His10-/-Leu, Ala14-/-Leu, Leu15-/-Tyr and Tyr16-/-Leu bonds in insulin B chain
Class: mucrolysin

Sugihara, H.; Moriura, M.; Nikai, T. Purification and properties of a lethal, hemorrhagic protein, Mucrotoxin A, from the venom of the Chinese habu snake (Trimeresurus mucrosquamatus) (1983), Toxicon, 21, 247-255.
Organisms: Protobothrops mucrosquamatus
Protein: Chinese habu snake
Natural substrates and products: lethal and hemorrhagic toxin
Substrates and products: no substrate: casein, exhibits lethal and hemorrhagic activity
Metals and ions: Ca2+ (metalloproteinase, contains 3 mol/mol enzyme); Mg2+ (metalloproteinase, contains 0.2 mol/mol enzyme); Zn2+ (metalloproteinase, contains 2 mol/mol enzyme)
Inhibitors (-): 1,10-phenanthroline; Antivenin; EDTA; no inhibition by soybean trypsin inhibitor, PCMB, diisopropylfluorophosphate
Source tissue: venom
Post-translational modification: no glycoprotein
Subunits: x * 94000, Trimeresurus mucrosquamatus, SDS-PAGE
Molecular weight: amino acid composition; 94000 Da (x * 94000, Trimeresurus mucrosquamatus, SDS-PAGE)
pH optimum: pI: 4.3
Temperature optimum: 37 °C (assay at)
pH stability: 7 (10 min, 55°C, inactivation)
Thermal stability: 55 °C (10 min, pH 7, inactivation)
Purification: from lyophilized crude venom

Kishida, M.; Nikai, T.; Mori, N.; Kohmura, S.; Sugihara, H. Characterization of mucrotoxin A from the venom of Trimeresurus mucrosquamatus (the Chinese habu snake) (1985), Toxicon, 23, 637-645.
Organisms: Protobothrops mucrosquamatus
Protein: Chinese habu snake
Natural substrates and products: produces hemorrhage in heart and stomach; lethal and hemorrhagic toxin
Substrates and products: Ala-Leu + H2O -> Alanine + leucine (less effective than Gly-Pro, Leu-Gly or Gly-Leu); Dimethylcasein + H2O -> ?; Fibrinogen + H2O -> Hydrolyzed fibrinogen (hydrolyzes first the Aalpha and then the Bbeta chain); Gly-Gly + H2O -> Glycine + glycine (less effective than Gly-Pro, Leu-Gly or Gly-Leu); Gly-Leu + H2O -> Glycine + leucine; Gly-Met + H2O -> glycine + L-methionine (less effective than Gly-Pro, Leu-Gly or Gly-Leu); Gly-Pro + H2O -> Glycine + proline; Gly-Tyr + H2O -> Glycine + tyrosine (less effective than Gly-Pro, Leu-Gly or Gly-Leu); His-Leu + H2O -> Histidine + leucine (less effective than Gly-Pro, Leu-Gly or Gly-Leu); Leu-Gly + H2O -> Leucine + glycine; Leu-Tyr + H2O -> Leucine + tyrosine (less effective than Gly-Pro, Leu-Gly or Gly-Leu); no substrate: casein, exhibits lethal and hemorrhagic activity; Oxidized insulin B-chain + H2O -> Hydrolyzed insulin B-chain (cleavage at Ser9-His10, His10-Leu11, Ala14-Leu15, Leu15-Tyr16 and Tyr16-Leu17); Tyr-Leu + H2O -> Tyrosine + leucine (less effective than Gly-Pro, Leu-Gly or Gly-Leu)
Source tissue: venom
Temperature optimum: 37 °C (assay at)
Purification: from lyophilized crude venom

Komori, Y.; Nikai, T. Mucrolysin (2004), Handbook Of Proteolytic Enzymes(Barrett,A. J. ,Rawlings,N. D. ,Woessner,J. F. ,Eds. )Academic Press, 1, 705-706.
Organisms: Protobothrops mucrosquamatus
Substrates and products: Ala-Leu + H2O -> ?; Dimethylcasein + H2O -> ?; Fibrinogen + H2O -> ?; Gly-Gly + H2O -> ?; Gly-Met + H2O -> ?; Gly-Pro + H2O -> ?; Gly-Tyr + H2O -> ?; His-Leu + H2O -> ?; insulin B chain + H2O -> ? (hydrolyzes Aalpha chain first and then the Bbeta chain); Leu-Gly + H2O -> ?; Leu-Tyr + H2O -> ?; does not hydrolyze casein; Tyr-Leu + H2O -> ?
Inhibitors (-): 1,10-phenanthroline (inhibits lethal and hemorrhagic activities); Antivenin (inhibits lethal and hemorrhagic activities); EDTA (inhibits lethal and hemorrhagic activities); not inhibited by DFP, p-chloromercuribenzoate or soybean trypsin inhibitor
Source tissue: venom
pH optimum: 8.5
Purification: to homogeneity, by gel filtraton and ion-exchange column chromatography
Application: medicine (mucrolysin possesses lethal and hemorrhagic activities, induces coagulation necrosis, bleeding into various organs, especially the heart and stomach)
Names used: Mucrotoxin A